candesartan cilexetil
Mus musculus, Comparative Toxicogenomics Database, MeSH C077793

Effects on cell and tissue processes:
- candesartan cilexetil promotes the reaction [[[1-Methyl-3-isobutylxanthine co-treated with INS1 protein] affects cellular lipid metabolic process] which results in increased abundance of Lipids], in 3T3-L1 Cells (PMID 34323617)
- candesartan cilexetil promotes the reaction [[[Dexamethasone co-treated with 1-Methyl-3-isobutylxanthine co-treated with INS1 protein] affects cellular lipid metabolic process] which results in increased abundance of Lipids], in 3T3-L1 Cells (PMID 34323617)
- candesartan cilexetil promotes the reaction [[[Dexamethasone co-treated with 1-Methyl-3-isobutylxanthine co-treated with INS1 protein] affects cellular lipid metabolic process] which results in increased abundance of Lipids], in Skull, Bone Marrow, Stromal Cells, Cell Line (PMID 34323617)
